Carotenoid beta-end group
KEGG compound C21915

Properties:
* Formula: C19H27R

Reactions:
* Carotenoid beta-end group + 2 Acceptor <=> Carotenoid phi-end group + 2 Reduced acceptor (R12115, EC 1.3.99.39)
* Carotenoid beta-end group + 2 Acceptor <=> Carotenoid chi-end group + 2 Reduced acceptor (R12116, EC 1.3.99.40)

Comment:
* Generic compound in reaction hierarchy
